MNXR185000: reaction in the MetaNetX namespace

Reaction: 7-deoxyloganetate + 3 Flavin + 4 H2O = 3 Reduced flavin + cis-trans-nepetalactol + 3 O2
Not balanced or not checked.
EC numbers: 1.14.14.cl

The same reaction in each source database:
- ModelSEED rxn43161: 3 O2 + 3 Reduced flavin + (+)-cis,trans-nepetalactol = 4 H2O + 4 H+ + 3 Flavin + 7-deoxyloganetate
